The VAMP-associated protein (VAP) Family (TC 9.B.17)
====================================================

Transporter Classification Database family. Class 9: Incompletely Characterized Transport Systems; subclass 9.B: Putative transport proteins.

The VAMP-associated proteins (VAPs) are highly conserved integral endoplasmic reticulum membrane proteins implicated in diverse cellular functions, including the regulation of lipid transport and homeostasis, membrane trafficking, neurotransmitter release, stabilization of presynaptic microtubules, and the unfolded protein response. A single missense mutation within the human VAP-B gene was identified in three forms of familial motor neuron disease. Yeast, flies and mammals have VAPs. There is a network of VAP-interacting proteins. Their mechanisms of action are not well understood (Lev et al., 2008). However, VAPs form a network with a reticulophagy receptor and Atg8 (Yang and Klionsky 2020). The endoplasmic reticulum transmembrane protein vesicle-associated membrane protein-associated protein (VAP) plays a central role in the formation and function of membrane contact sites (MCS) through its interactions with proteins. The major sperm protein (MSP) domain of VAP binds to a variety of sequences which are referred to as FFAT-like motifs. Furuita et al. 2021 investigated the interactions of eight peptides containing FFAT-like motifs with the VAP-A MSP domain (VAP-AMSP ) by solution NMR. Six of eight peptides were specifically bound to VAP-A. The RNA-dependent RNA polymerase of severe acute respiratory syndrome coronavirus 2 has an FFAT-like motif which specifically binds to VAP-AMSP as well as other FFAT-like motifs. TMED family proteins (TMED1 - 10) are found in 4 subgroups, alpha, beta, gamma and delta, and their roles in human diseases have been reviewed (Zhou et al. 2023).